Possible metabolic pathway of GP in archaea
sn-Glycerol-1-Phosphate-Forming Activities in Archaea: Separation of Archaeal Phospholipid Biosynthesis and  Glycerol Catabolism by Glycerophosphate Enantiomers. Masateru Nishihara, et al. J Bacteriol. 1999 Feb;181(4):1330-1333. PMC93513, F1

Possible metabolic pathway of GP in archaea. In autotrophic archaea (e.g., methanogens) triosephosphates (DHAP and glyceraldehyde-3-phosphate [GAP]) are synthesized from CO2 and DHAP is converted to G-1-P, which is the sole source of enantiomeric backbone of archaeal polar lipids. Although some autotrophic methanogens (e.g., Methanobacterium thermoautotrophicum) have G-3-P dehydrogenase, this enzyme is not necessary for lipid biosynthesis. In heterotrophic archaea, exogenously supplied glycerol is incorporated and phosphorylated by ATP to form G-3-P, which is catabolized via DHAP. Endogenous DHAP and glycerol-derived DHAP are mixed in the intracellular pool, and some fraction of it is incorporated into lipids. Thus sn-1 and sn-3 carbons of exogenous glycerol are inverted to sn-3 and sn-1 carbon of lipid glycerol backbone, and sn-2 hydrogen of exogenous glycerol is not retained in lipids. G-1-P-DH, G-1-P dehydrogenase; G-3-P-DH, G-3-P dehydrogenase; FDP, fructose diphosphate; GGPP, geranylgeranylpyrophosphate; 2,3-diGG-sn-G-1-P, 2,3-di-O-geranylgeranyl-sn-glycerol-1-phosphate; unsat. archaeol, unsaturated archaeol. The solid arrows indicate the anabolic route and the broken arrows indicate the catabolic route.

Text mining of the figure suggests these Homo sapiens genes: DDIT3, OTOR, RASA1
